# N
Organism: Homo sapiens
Source: CancerGeneCensus, mutation type

Members (6):
1. CCR4, CCR7, CTNND1, CUL3, KMT2C, SMARCD1